Adrb1 (MGI:MGI:87937)
GO-CAM causal activity model. Organism: Mus musculus.

Annotated activities:
- Adrb1 has beta1-adrenergic receptor activity [direct assay: PMID 9305915]
- Adrb1 has beta1-adrenergic receptor activity; occurs in lung [mutant phenotype: PMID 8693001]
- Adrb1 has beta1-adrenergic receptor activity; occurs in heart [mutant phenotype: PMID 8693001]
- Adrb1 has beta1-adrenergic receptor activity; occurs in brown adipocyte [direct assay: PMID 7738011]
- Adrb1 acts causally upstream of or within negative regulation of multicellular organism growth [genetic interaction: PMID 12387862]
- Adrb1 acts causally upstream of or within brown fat cell differentiation (occurs in brown fat; results in acquisition of features of brown adipocyte) [genetic interaction: PMID 12387862]
- Adrb1 acts causally upstream of or within response to cold [genetic interaction: PMID 12387862]
- Adrb1 acts causally upstream of or within diet induced thermogenesis [genetic interaction: PMID 12161655]
- Adrb1 acts causally upstream of or within adenylate cyclase-activating G protein-coupled receptor signaling pathway (occurs in heart) [mutant phenotype: PMID 8693001]
- Adrb1 acts causally upstream of or within positive regulation of the force of heart contraction by epinephrine-norepinephrine [direct assay: PMID 7761854]
- Adrb1 acts causally upstream of or within norepinephrine-epinephrine-mediated vasodilation involved in regulation of systemic arterial blood pressure [genetic interaction: PMID 11641423]
- Adrb1 acts causally upstream of or within heat generation [genetic interaction: PMID 12161655]
- Adrb1 acts causally upstream of or within positive regulation of heart rate by epinephrine-norepinephrine [mutant phenotype: PMID 8693001]
- Adrb1 acts causally upstream of or within fear response [mutant phenotype: PMID 15066288]
Other statements:
- Adrb1 (located in membrane (part of heart)) [mutant phenotype: PMID 8693001]
- Adrb1 (located in membrane (part of lung)) [mutant phenotype: PMID 8693001]